Malondialdehyde (part 7 of 14)
Rattus norvegicus, Comparative Toxicogenomics Database, MeSH D008315

- [sodium arsenite affects lipid catabolic process] which results in increased abundance of Malondialdehyde, in Testis (PMID 35259467)
- sodium arsenite promotes the reaction [[Galactose affects lipid catabolic process] which results in increased abundance of Malondialdehyde], in Testis (PMID 35259467)
- [[sodium arsenite results in increased abundance of Arsenic] which affects lipid catabolic process] which results in increased abundance of Malondialdehyde, in Uterus (PMID 32402895)
- [[sodium arsenite results in increased abundance of Arsenic] which affects lipid catabolic process] which results in increased abundance of Malondialdehyde, in Ovary (PMID 32402895)
- [[sodium arsenite results in increased abundance of Arsenic] which affects lipid catabolic process] which results in increased abundance of Malondialdehyde, in Brain (PMID 35307918)
- [[sodium arsenite results in increased abundance of Arsenic] which results in increased lipid catabolic process] which results in increased abundance of Malondialdehyde, in Testis (PMID 33127376)
- [[sodium arsenite results in increased abundance of Arsenic] which results in increased lipid catabolic process] which results in increased abundance of Malondialdehyde, in Epididymis (PMID 33127376)
- [sodium arsenite results in increased lipid catabolic process] which results in increased abundance of Malondialdehyde, in Ovary (PMID 31163222)
- [sodium arsenite results in increased lipid catabolic process] which results in increased abundance of Malondialdehyde, in Uterus (PMID 31163222)
- [Sodium Benzoate affects lipid catabolic process] which results in increased abundance of Malondialdehyde, in Corpus Striatum (PMID 35187746)
- [Sodium Benzoate affects lipid catabolic process] which results in increased abundance of Malondialdehyde, in Hippocampus (PMID 35187746)
- [Sodium Benzoate affects lipid catabolic process] which results in increased abundance of Malondialdehyde, in Frontal Lobe (PMID 35187746)
- [Sodium Benzoate affects lipid catabolic process] which results in increased abundance of Malondialdehyde, in Cerebellum (PMID 35187746)
- sodium bisulfide inhibits the reaction [[lead acetate results in increased lipid catabolic process] which results in increased abundance of Malondialdehyde], in Kidney (PMID 30980911)
- [sodium bisulfide results in increased abundance of Hydrogen Sulfide] inhibits the reaction [[Paraquat affects lipid catabolic process] which results in increased abundance of Malondialdehyde], in Liver (PMID 32064027)
- [sodium bisulfide results in increased abundance of Hydrogen Sulfide] inhibits the reaction [[uranyl acetate results in increased lipid catabolic process] which results in increased abundance of Malondialdehyde], in Hepatocytes, Cells, Cultured (PMID 30368988)
- sodium boranocarbonate inhibits the reaction [[lead acetate results in increased lipid catabolic process] which results in increased abundance of Malondialdehyde], in Kidney (PMID 30980911)
- [Sodium Fluoride affects lipid catabolic process] which results in increased abundance of Malondialdehyde, in Brain (PMID 31710167, 35413380)
- [[Sodium Fluoride results in increased abundance of Fluorides] which affects lipid catabolic process] which results in increased abundance of Malondialdehyde, in Brain (PMID 32627286)
- [[Sodium Fluoride results in increased abundance of Fluorides] which affects lipid catabolic process] which results in increased abundance of Malondialdehyde, in Plasma (PMID 32627286)
- [Sodium Glutamate results in increased lipid catabolic process] which results in increased abundance of Malondialdehyde, in Brain (PMID 26900785)
- [[sodium perchlorate results in increased abundance of perchlorate] which results in increased lipid catabolic process] which results in increased abundance of Malondialdehyde, in Testis (PMID 30991129)
- [Sodium Selenite results in increased abundance of Selenium] inhibits the reaction [[bisphenol A results in increased lipid catabolic process] which results in increased abundance of Malondialdehyde], in Testis (PMID 30526071)
- [sodium tungstate(VI) results in increased lipid catabolic process] which results in increased abundance of Malondialdehyde, in Kidney, Mitochondria (PMID 30597718)
- [sodium tungstate(VI) results in increased lipid catabolic process] which results in increased abundance of Malondialdehyde, in Liver, Mitochondria (PMID 30597718)
- Spironolactone inhibits the reaction [[Letrozole affects lipid catabolic process] which results in increased abundance of Malondialdehyde], in Plasma (PMID 33359182)
- [Streptozocin affects lipid catabolic process] which results in increased abundance of Malondialdehyde, in Testis (PMID 31696645)
- [Streptozocin affects lipid catabolic process] which results in increased abundance of Malondialdehyde, in Brain (PMID 31833155)
- [Streptozocin affects lipid catabolic process] which results in increased abundance of Malondialdehyde, in Retina (PMID 32202043, 32662907)
- [Streptozocin affects lipid catabolic process] which results in increased abundance of Malondialdehyde, in Serum (PMID 29181404, 33639173)
- [Streptozocin affects lipid catabolic process] which results in increased abundance of Malondialdehyde, in Pancreas (PMID 29233026, 32710900)
- [Streptozocin affects lipid catabolic process] which results in increased abundance of Malondialdehyde, in Kidney (PMID 30847815, 33639173)
- [Streptozocin affects lipid catabolic process] which results in increased abundance of Malondialdehyde, in Liver (PMID 34477272)
- [Streptozocin affects lipid catabolic process] which results in increased abundance of Malondialdehyde, in Skin (PMID 34414639)
- [[Streptozocin co-treated with Dietary Fats] affects lipid catabolic process] which results in increased abundance of Malondialdehyde, in Kidney (PMID 29441829)
- [[Streptozocin co-treated with Fructose] affects lipid catabolic process] which results in increased abundance of Malondialdehyde, in Plasma (PMID 34656705)
- [[Streptozocin co-treated with Fructose] affects lipid catabolic process] which results in increased abundance of Malondialdehyde, in Hypothalamus (PMID 34656705)
- [[Streptozocin co-treated with Fructose] affects lipid catabolic process] which results in increased abundance of Malondialdehyde, in Pituitary Gland (PMID 34656705)
- [[Streptozocin co-treated with Fructose] affects lipid catabolic process] which results in increased abundance of Malondialdehyde, in Ovary (PMID 34656705)
- [[Streptozocin co-treated with Niacinamide co-treated with Dronabinol] results in increased lipid catabolic process] which results in increased abundance of Malondialdehyde, in Kidney (PMID 31081965)
- [[Streptozocin co-treated with Niacinamide] results in increased lipid catabolic process] which results in increased abundance of Malondialdehyde, in Kidney (PMID 31081965)
- [Strychnine affects lipid catabolic process] which results in increased abundance of Malondialdehyde, in Corpus Striatum (PMID 35358606)
- [Strychnine affects lipid catabolic process] which results in increased abundance of Malondialdehyde, in Cerebral Cortex (PMID 35358606)
- [[Strychnine co-treated with Phenobarbital] affects lipid catabolic process] which results in decreased abundance of Malondialdehyde, in Hippocampus (PMID 35358606)
- Succimer inhibits the reaction [[[sodium arsenite results in increased abundance of Arsenic] which affects lipid catabolic process] which results in increased abundance of Malondialdehyde], in Uterus (PMID 32402895)
- Succimer inhibits the reaction [[[sodium arsenite results in increased abundance of Arsenic] which affects lipid catabolic process] which results in increased abundance of Malondialdehyde], in Ovary (PMID 32402895)
- Succimer inhibits the reaction [[sodium arsenite results in increased lipid catabolic process] which results in increased abundance of Malondialdehyde], in Ovary (PMID 31163222)
- Succimer inhibits the reaction [[sodium arsenite results in increased lipid catabolic process] which results in increased abundance of Malondialdehyde], in Uterus (PMID 31163222)
- Sulfasalazine inhibits the reaction [[Acetic Acid affects lipid catabolic process] which results in increased abundance of Malondialdehyde], in Colon (PMID 29187079)
- Sulfasalazine inhibits the reaction [[Trinitrobenzenesulfonic Acid results in increased lipid catabolic process] which results in increased abundance of Malondialdehyde], in Colon (PMID 31428839)
- [sulfoxaflor affects lipid catabolic process] which results in increased abundance of Malondialdehyde, in Spleen (PMID 33733559)
- [sulfoxaflor affects lipid catabolic process] which results in increased abundance of Malondialdehyde, in Thymus Gland (PMID 33733559)
- [syringic acid affects lipid catabolic process] which results in decreased abundance of Malondialdehyde, in Liver (PMID 34047416)
- syringic acid inhibits the reaction [[Propylthiouracil affects lipid catabolic process] which results in increased abundance of Malondialdehyde], in Liver (PMID 34047416)
- Tadalafil inhibits the reaction [[Epinephrine affects lipid catabolic process] which results in increased abundance of Malondialdehyde], in Serum (PMID 29233027)
- Taurine inhibits the reaction [[aluminum phosphide affects lipid catabolic process] which results in increased abundance of Malondialdehyde], in Heart (PMID 34139304)
- taxifolin inhibits the reaction [[Dibutyl Phthalate affects lipid catabolic process] which results in increased abundance of Malondialdehyde], in Fetus, Testis (PMID 32525071)
- taxifolin inhibits the reaction [[[Iron-Dextran Complex results in increased abundance of Iron] which affects lipid catabolic process] which results in increased abundance of Malondialdehyde], in Liver (PMID 32828744)
- [tebuconazole affects lipid catabolic process] which results in increased abundance of Malondialdehyde, in Kidney (PMID 32735800)
- [[teferrol results in increased abundance of Iron] which affects lipid catabolic process] which results in increased abundance of Malondialdehyde, in Brain (PMID 35307918)
- Telmisartan inhibits the reaction [[arsenite affects lipid catabolic process] which results in increased abundance of Malondialdehyde], in Aorta (PMID 34339004)
- [thiacloprid results in increased lipid catabolic process] which results in increased abundance of Malondialdehyde, in Kidney (PMID 31328355)
- [Thiamethoxam affects lipid catabolic process] which results in increased abundance of Malondialdehyde, in Testis (PMID 34181816)
- [Thioacetamide affects lipid catabolic process] which results in increased abundance of Malondialdehyde, in Liver (PMID 30526075, 33503444)
- Thioctic Acid affects the reaction [[Paraquat affects lipid catabolic process] which affects the abundance of Malondialdehyde], in Lung (PMID 25215149)
- Thioctic Acid inhibits the reaction [[Valproic Acid affects lipid catabolic process] which results in increased abundance of Malondialdehyde], in Brain (PMID 32662911)
- thymoquinone inhibits the reaction [[Diethylnitrosamine affects lipid catabolic process] which results in increased abundance of Malondialdehyde], in Liver (PMID 35437842)
- Thyroxine inhibits the reaction [[Propylthiouracil affects lipid catabolic process] which results in increased abundance of Malondialdehyde], in Liver (PMID 34047416)
- [Tramadol affects lipid catabolic process] which results in increased abundance of Malondialdehyde, in Serum (PMID 33645892)
- tranilast inhibits the reaction [[Cisplatin affects lipid catabolic process] which results in increased abundance of Malondialdehyde], in Testis (PMID 34047436)
- trans-sodium crocetinate inhibits the reaction [[Arsenic Trioxide affects lipid catabolic process] which results in increased abundance of Malondialdehyde], in Serum (PMID 32919218, 33173984)
- [tributyltin affects lipid catabolic process] which results in increased abundance of Malondialdehyde, in Serum (PMID 34902535)
- trilobatin inhibits the reaction [[Hydrogen Peroxide affects lipid catabolic process] which results in increased abundance of Malondialdehyde], in PC12 Cells (PMID 30104959)
- Trimetazidine inhibits the reaction [[Doxorubicin affects lipid catabolic process] which results in increased abundance of Malondialdehyde], in Heart (PMID 33704910)
- [Trinitrobenzenesulfonic Acid affects lipid catabolic process] which results in increased abundance of Malondialdehyde, in Colon (PMID 33412153)
- [Trinitrobenzenesulfonic Acid results in increased lipid catabolic process] which results in increased abundance of Malondialdehyde, in Colon (PMID 31428839)
- [tris(2,3-dibromopropyl)isocyanurate results in increased lipid catabolic process] which results in increased abundance of Malondialdehyde, in Hippocampus (PMID 26458255)
- TRPV4 protein affects the reaction [[Ketamine affects lipid catabolic process] which results in increased abundance of Malondialdehyde], in Hippocampus, Neurons, Cells, Cultured (PMID 33536391)
- [U 40481 results in increased lipid catabolic process] which results in increased abundance of Malondialdehyde, in Embryo, Mammalian, Hippocampus, Neurons, Cells, Cultured (PMID 31029719)
- [uranyl acetate results in increased lipid catabolic process] which results in increased abundance of Malondialdehyde, in Hepatocytes, Cells, Cultured (PMID 30368988)
- [Valproic Acid affects lipid catabolic process] which results in increased abundance of Malondialdehyde, in Brain (PMID 32662911)
- [Valproic Acid affects lipid catabolic process] which results in increased abundance of Malondialdehyde, in Cerebral Cortex (PMID 28988495)
- [Valproic Acid affects lipid catabolic process] which results in increased abundance of Malondialdehyde, in Lung (PMID 34309930)
- vanillin inhibits the reaction [[Cisplatin affects lipid catabolic process] which results in increased abundance of Malondialdehyde], in Kidney (PMID 29216766)
- vanillin inhibits the reaction [[Methotrexate affects lipid catabolic process] which results in increased abundance of Malondialdehyde], in Kidney (PMID 29216766)
- Vardenafil Dihydrochloride inhibits the reaction [[Epinephrine affects lipid catabolic process] which results in increased abundance of Malondialdehyde], in Serum (PMID 29233027)
- [Vehicle Emissions results in increased abundance of Particulate Matter] promotes the reaction [[Fenitrothion affects lipid catabolic process] which results in increased abundance of Malondialdehyde], in Fetus, Kidney (PMID 33393722)
- [[Vehicle Emissions results in increased abundance of Particulate Matter] which affects lipid catabolic process] which results in increased abundance of Malondialdehyde, in Fetus, Kidney (PMID 33393722)
- Verapamil inhibits the reaction [[Thioacetamide affects lipid catabolic process] which results in increased abundance of Malondialdehyde], in Liver (PMID 30526075)
- Verteporfin inhibits the reaction [Melatonin inhibits the reaction [[Doxorubicin affects lipid catabolic process] which results in increased abundance of Malondialdehyde]], in Serum (PMID 35093381)
- Vitamin K inhibits the reaction [[9,10-Dimethyl-1,2-benzanthracene affects lipid catabolic process] which results in increased abundance of Malondialdehyde], in Serum (PMID 33063951)
- Vitamin K inhibits the reaction [[9,10-Dimethyl-1,2-benzanthracene affects lipid catabolic process] which results in increased abundance of Malondialdehyde], in Liver (PMID 33063951)
- xanthohumol inhibits the reaction [[Azoxymethane affects lipid catabolic process] which results in increased abundance of Malondialdehyde], in Colon (PMID 31714664)
- [Zearalenone affects lipid catabolic process] which results in increased abundance of Malondialdehyde, in Placenta (PMID 32858132)
- [Zearalenone affects lipid catabolic process] which results in increased abundance of Malondialdehyde, in Testis (PMID 34723416)
- [Zearalenone affects lipid catabolic process] which results in increased abundance of Malondialdehyde, in Epididymis (PMID 34723416)
- [Zearalenone affects lipid catabolic process] which results in increased abundance of Malondialdehyde, in Hypothalamus (PMID 34723416)
- 1,10-phenanthroline promotes the reaction [[[Flavin Mononucleotide co-treated with Sodium Chloride co-treated with Edetic Acid co-treated with ammonium ferrous sulfate co-treated with NADP metabolite co-treated with Enzymes and Coenzymes] results in increased lipid oxidation] which results in increased abundance of Malondialdehyde] (PMID 106178)
- 1-(1-acetyl-piperidine-4-yl)-3-adamantan-1-yl-urea inhibits the reaction [[Rotenone results in increased lipid oxidation] which results in increased abundance of Malondialdehyde], in Dopaminergic Neurons, Cell Line (PMID 30472438)
- [1,2,3,5,6,7-hexachloronaphthalene results in increased lipid oxidation] which results in increased abundance of Malondialdehyde, in Liver (PMID 26403959)
- [1,2,4-triazole analog results in increased lipid oxidation] which results in increased abundance of Malondialdehyde, in Serum (PMID 30368973)
- [1,2,4-triazole analog results in increased lipid oxidation] which results in increased abundance of Malondialdehyde, in Liver (PMID 30368973)
- [1,2-Dimethylhydrazine results in increased lipid oxidation] which results in increased abundance of Malondialdehyde, in Colon (PMID 30720227, 33754881)
- [1,2-Dimethylhydrazine results in increased lipid oxidation] which results in increased abundance of Malondialdehyde, in Colon, Intestinal Mucosa (PMID 35567572)
- [1,3-dichloro-2-propanol results in increased lipid oxidation] which results in increased abundance of Malondialdehyde, in Liver (PMID 26143167)
- 1,3-dimethoxy-5-methyl-2-(3-methyl-6-(1-methylethenyl)-2-cyclohexen-1-yl)benzene inhibits the reaction [4-(3-3,4-p-menthadien-(1,8)-yl)olivetol inhibits the reaction [[Streptozocin results in increased lipid oxidation] which results in increased abundance of Malondialdehyde]], in Myocardium (PMID 29274332)
- [1,4-bis(4-hydroxyiminomethylpyridinium)butane dibromide results in increased lipid oxidation] which results in increased abundance of Malondialdehyde, in Serum (PMID 38992768)
- [1-(4-hydroxyiminomethylpyridinium)-4-(4-carbamoylpyridinium)butane results in increased lipid oxidation] which results in increased abundance of Malondialdehyde, in Serum (PMID 38992768)
- [1-Naphthylisothiocyanate results in increased lipid oxidation] which results in increased abundance of Malondialdehyde, in Serum (PMID 32198087)
- 2,2'-Dipyridyl promotes the reaction [[[Flavin Mononucleotide co-treated with Sodium Chloride co-treated with Edetic Acid co-treated with ammonium ferrous sulfate co-treated with NADP metabolite co-treated with Enzymes and Coenzymes] results in increased lipid oxidation] which results in increased abundance of Malondialdehyde] (PMID 106178)
- [2,2'-dithienyl diselenide results in increased lipid oxidation] which results in increased abundance of Malondialdehyde, in Brain (PMID 22180340)
- [2,4-dichlorophenoxyacetic acid isooctyl ester results in increased abundance of 2,4-Dichlorophenoxyacetic Acid] promotes the reaction [[Ethanol results in increased lipid oxidation] which results in increased abundance of Malondialdehyde], in Blood (PMID 36085217)
- [2,4-dichlorophenoxyacetic acid isooctyl ester results in increased abundance of 2,4-Dichlorophenoxyacetic Acid] promotes the reaction [[Ethanol results in increased lipid oxidation] which results in increased abundance of Malondialdehyde], in Liver (PMID 36085217)
- [2,4-dichlorophenoxyacetic acid isooctyl ester results in increased abundance of 2,4-Dichlorophenoxyacetic Acid] promotes the reaction [[Ethanol results in increased lipid oxidation] which results in increased abundance of Malondialdehyde], in Brain (PMID 36085217)
- [2,4-dichlorophenoxyacetic acid isooctyl ester results in increased abundance of 2,4-Dichlorophenoxyacetic Acid] promotes the reaction [[Ethanol results in increased lipid oxidation] which results in increased abundance of Malondialdehyde], in Testis (PMID 36085217)
- [[2,4-dichlorophenoxyacetic acid isooctyl ester results in increased abundance of 2,4-Dichlorophenoxyacetic Acid] which results in increased lipid oxidation] which results in increased abundance of Malondialdehyde, in Blood (PMID 36085217)
- [[2,4-dichlorophenoxyacetic acid isooctyl ester results in increased abundance of 2,4-Dichlorophenoxyacetic Acid] which results in increased lipid oxidation] which results in increased abundance of Malondialdehyde, in Liver (PMID 36085217)
- [[2,4-dichlorophenoxyacetic acid isooctyl ester results in increased abundance of 2,4-Dichlorophenoxyacetic Acid] which results in increased lipid oxidation] which results in increased abundance of Malondialdehyde, in Kidney (PMID 36085217)
- [[2,4-dichlorophenoxyacetic acid isooctyl ester results in increased abundance of 2,4-Dichlorophenoxyacetic Acid] which results in increased lipid oxidation] which results in increased abundance of Malondialdehyde, in Heart (PMID 36085217)
- [[2,4-dichlorophenoxyacetic acid isooctyl ester results in increased abundance of 2,4-Dichlorophenoxyacetic Acid] which results in increased lipid oxidation] which results in increased abundance of Malondialdehyde, in Brain (PMID 36085217)
- [[2,4-dichlorophenoxyacetic acid isooctyl ester results in increased abundance of 2,4-Dichlorophenoxyacetic Acid] which results in increased lipid oxidation] which results in increased abundance of Malondialdehyde, in Lung (PMID 36085217)
- [[2,4-dichlorophenoxyacetic acid isooctyl ester results in increased abundance of 2,4-Dichlorophenoxyacetic Acid] which results in increased lipid oxidation] which results in increased abundance of Malondialdehyde, in Testis (PMID 36085217)
- [2,4-Dichlorophenoxyacetic Acid results in increased lipid oxidation] which results in increased abundance of Malondialdehyde, in Sciatic Nerve, Satellite Cells, Perineuronal (PMID 28699141)
- [2,4-Dichlorophenoxyacetic Acid results in increased lipid oxidation] which results in increased abundance of Malondialdehyde, in Sciatic Nerve, Schwann Cells (PMID 28699141)
- [2,4-Dichlorophenoxyacetic Acid results in increased lipid oxidation] which results in increased abundance of Malondialdehyde, in Serum (PMID 34464015, 36214342)
- 2-acetoxy-5-(2-4-(trifluoromethyl)phenethylamino)benzoic acid inhibits the reaction [[[Ceruletide co-treated with Lipopolysaccharides] results in increased lipid oxidation] which results in increased abundance of Malondialdehyde], in Plasma (PMID 22575522)
- [2-Acetylaminofluorene results in increased lipid oxidation] which results in increased abundance of Malondialdehyde, in Liver (PMID 26364502)
- [2-amino-1-methyl-6-phenylimidazo(4,5-b)pyridine results in increased lipid oxidation] which results in increased abundance of Malondialdehyde, in Plasma (PMID 10647909)
- 3,3',4,5'-tetrahydroxystilbene inhibits the reaction [[Streptozocin results in increased lipid oxidation] which results in increased abundance of Malondialdehyde], in Serum (PMID 31323227)
- 3,3',4,5'-tetrahydroxystilbene inhibits the reaction [[Streptozocin results in increased lipid oxidation] which results in increased abundance of Malondialdehyde], in Heart (PMID 31323227)
- 3-(indol-3-yl)propionic acid inhibits the reaction [[Epirubicin results in increased lipid oxidation] which results in increased abundance of Malondialdehyde], in Hypothalamus (PMID 36822302)
- 3-(indol-3-yl)propionic acid inhibits the reaction [[Epirubicin results in increased lipid oxidation] which results in increased abundance of Malondialdehyde], in Ovary (PMID 36822302)
- 3-(indol-3-yl)propionic acid inhibits the reaction [[Epirubicin results in increased lipid oxidation] which results in increased abundance of Malondialdehyde], in Uterus (PMID 36822302)
- 3-methyladenine inhibits the reaction [[lead acetate results in increased lipid oxidation] which results in increased abundance of Malondialdehyde], in Hippocampus, Astrocytes, Cells, Cultured (PMID 32879255)
- [3-methylglutaric acid results in increased lipid oxidation] which results in increased abundance of Malondialdehyde, in Liver (PMID 32169667)
- [3-nitropropionic acid results in increased lipid oxidation] which results in increased abundance of Malondialdehyde, in Hippocampus (PMID 39326639)
- [3-nitropropionic acid results in increased lipid oxidation] which results in increased abundance of Malondialdehyde, in Corpus Striatum (PMID 39326639)
- 4-(3-3,4-p-menthadien-(1,8)-yl)olivetol inhibits the reaction [[Streptozocin results in increased lipid oxidation] which results in increased abundance of Malondialdehyde], in Myocardium (PMID 29274332)
- 4,6-dimorpholino-N-(4-nitrophenyl)-1,3,5-triazin-2-amine inhibits the reaction [[Diethylhexyl Phthalate results in increased lipid oxidation] which results in increased abundance of Malondialdehyde], in Hepatocytes, Cell Line (PMID 35460826)
- 4-aminophenol inhibits the reaction [[[Flavin Mononucleotide co-treated with Sodium Chloride co-treated with Edetic Acid co-treated with ammonium ferrous sulfate co-treated with NADP metabolite co-treated with Enzymes and Coenzymes] results in increased lipid oxidation] which results in increased abundance of Malondialdehyde] (PMID 106178)
- [4-nonylphenol results in increased lipid oxidation] which results in increased abundance of Malondialdehyde, in Testis (PMID 30228064)
- 6-hydroxy-2,5,7,8-tetramethylchroman-2-carboxylic acid inhibits the reaction [[Hydrogen Peroxide co-treated with Enzymes and Coenzymes] promotes the reaction [[Flutamide results in increased lipid oxidation] which results in increased abundance of Malondialdehyde]], in Hepatocytes, Cells, Cultured (PMID 25371773)
- [6-hydroxy-5-((p- sulfophenyl)azo)-2-naphthalenesulfonic acid disodium salt affects lipid oxidation] which results in increased abundance of Malondialdehyde, in Mammary Glands, Animal (PMID 39197506)
- [[6-hydroxy-5-((p- sulfophenyl)azo)-2-naphthalenesulfonic acid disodium salt co-treated with Methylnitrosourea] affects lipid oxidation] which results in decreased abundance of Malondialdehyde, in Mammary Glands, Animal (PMID 39197506)
- [6-hydroxy-5-((p- sulfophenyl)azo)-2-naphthalenesulfonic acid disodium salt results in increased lipid oxidation] which results in increased abundance of Malondialdehyde, in Serum (PMID 30280050)
- [7,8-Dihydro-7,8-dihydroxybenzo(a)pyrene 9,10-oxide results in increased lipid oxidation] which results in increased abundance of Malondialdehyde, in Hippocampus, Neurons, Cells, Cultured (PMID 39826883)
- [9,10-Dimethyl-1,2-benzanthracene affects lipid oxidation] which results in increased abundance of Malondialdehyde, in Liver (PMID 32623939)
- [9,10-Dimethyl-1,2-benzanthracene affects lipid oxidation] which results in increased abundance of Malondialdehyde, in Kidney (PMID 32623939)
- [abamectin results in increased lipid oxidation] which results in increased abundance of Malondialdehyde, in Testis (PMID 34748272)
- [Acetaminophen results in increased lipid oxidation] which results in increased abundance of Malondialdehyde, in Liver (PMID 33882750)
- [Acetic Acid results in increased lipid oxidation] which results in increased abundance of Malondialdehyde, in Colon (PMID 26276312, 35595039)
- acetovanillone inhibits the reaction [[Mitogens results in increased lipid oxidation] which results in increased abundance of Malondialdehyde], in Liver (PMID 29760339)
- [acetovanillone results in increased susceptibility to Thioctic Acid] inhibits the reaction [[Mitogens results in increased lipid oxidation] which results in increased abundance of Malondialdehyde], in Liver (PMID 29760339)
- Acetylcarnitine inhibits the reaction [[sodium arsenite results in increased lipid oxidation] which results in increased abundance of Malondialdehyde], in Liver (PMID 26349760)
- Acetylcarnitine inhibits the reaction [[sodium arsenite results in increased lipid oxidation] which results in increased abundance of Malondialdehyde], in Kidney (PMID 26349760)
- Acetylcarnitine inhibits the reaction [[sodium arsenite results in increased lipid oxidation] which results in increased abundance of Malondialdehyde], in Myocardium (PMID 26349760)
